Possible Homo sapiens genes, matched automatically to the figure's text: CCR7, IFNG, GAPDH, NFKB1, CCL2, SRC, IL10, IL9, TLR4, IL5

Caption: RT-PCR data shows gene expression changes in the ventral midbrains of C57BL/6 mice inoculated with EcoHIV followed by MPTP intoxication (n = 3–4). Fold changes were determined using SABioscience RT2 Profiler PCR Array Data Analysis software, version 3.5. A. Changes in the inflammatory response pathway associated with EcoHIV infection alone vs EcoHIV + MPTP co-treatment. B. Changes in the inflammatory response pathway associated with MPTP intoxication alone vs EcoHIV + MPTP co-treatment. Resulting gene networks from each treatment group were analyzed using Qiagen Ingenuity Pathway Analysis. Pink coloration indicates a modest increase in expression and red indicates a profound increase in expression. Green coloration indicates a decrease in expression. Nodes lacking color indicate a molecule involved in the pathway, but not identified in the PCR data set. C. Fold changes for differentially regulated mRNA levels with EcoHIV + MPTP treatment normalized to either EcoHIV treatment alone or MPTP intoxication alone.
Paper: Persistent EcoHIV infection induces nigral degeneration in 1-methyl-4-phenyl-1,2,3,6-tetrahydropyridine-intoxicated mice. Katherine E. Olson, et al. J Neurovirol. 2018 Aug;24(4):398-410. PMC6105545, F6
Pathway figure: Persistent EcoHIV infection induces nigral degeneration
